apalutamide
Bos taurus, Comparative Toxicogenomics Database, MeSH C572045

Apalutamide binds to protein:
- ALB (PMID 31538772)

Interactions in context:
- Acetylcysteine inhibits the reaction [apalutamide binds to ALB protein] (PMID 31538772)
- Glutathione inhibits the reaction [apalutamide binds to ALB protein] (PMID 31538772)
